MCO10 is a subunit of the mitochondrial ATP synthase complex and is involved in calcium homeostasis
Organism: Saccharomyces cerevisiae S288C
Type: Gene Ontology causal activity model

Activities:
1. activity of MCO10 [PMID 36882574]
   is causally upstream of or within calcium ion homeostasis [PMID 36882574]
Other statements:
- MCO10
- MCO10 (part of proton-transporting ATP synthase complex) [PMID 36882574]
- calcium ion homeostasis
- molecular_function

Gene products: MCO10